EC 3.1.3.11: fructose-bisphosphatase (BRENDA) (part 16 of 17)

Protein in Phaseolus vulgaris: recombinant inbred lines RILs 115 (P-efficient) and 147 (P-inefficient) [Lazali 2016]
Function in Phaseolus vulgaris: metabolism (the increased fructose 1,6-bisphosphatase activity in nodules of RIL115 positively correlates with higher use efficiency of both the rhizobial symbiosis (23%) and P for symbiotic nitrogen fixation (14% calculated as the ratio of N2 fixed per nodule total P content)) [Lazali 2016]; physiological function (the enzyme contributes to phosphate use efficiency (PUE) under symbiotic nitrogen fixation (SNF) in Phaseolus vulgaris, expression of a phosphate-starvation inducible fructose-1,6-bisphosphatase gene in common bean nodules correlates with phosphorus use efficiency. Two contrasting recombinant inbred lines (RILs) of Phaseolus vulgaris, namely RILs 115 (phosphate-efficient) and 147 (phosphate-inefficient), that are grown under sufficient versus deficient phosphate supply. Under phosphate deficiency, higher FBPase transcript fluorescence is found in the inner cortex as compared to the infected zone of RIL115. In addition, both the specific FBPase and total APase enzyme activities significantly increase in both RILs, but to a more significant extent in RIL115 as compared to RIL147. Furthermore, the increased FBPase activity in nodules of RIL115 positively correlates with higher use efficiency of both the rhizobial symbiosis (23%) and phosphate for symbiotic nitrogen fixation (14% calculated as the ratio of N2 fixed per nodule total phosphate content). The abundant tissue-specific localized FBPase transcript along with induced enzymatic activity provides evidence of a specific tolerance mechanism where N2-fixing nodules overexpress under phosphate-deficiency conditions) [Lazali 2016]
Expression in Phaseolus vulgaris: up-regulated (the enzyme is phosphate-starvation inducible) [Lazali 2016]; up-regulated (under P-deficiency, higher transcript fluorescence is found in the inner cortex as compared to the infected zone of recombinant inbred line RIL115. The specific activity of fructose-1,6-bisphosphatase (FBPase) significantly increases in both RILs (recombinant inbred lines RILs 115 (P-efficient) and 147 (P-inefficient)), but to a more significant extent in RIL115 as compared to RIL147. The increased FBPase activity in nodules of RIL115 positively correlates with higher use efficiency of both the rhizobial symbiosis (23%) and P for symbiotic nitrogen fixation (14% calculated as the ratio of N2 fixed per nodule total P content)) [Lazali 2016]
Source tissue in Phaseolus vulgaris: in situ using RT-PCR enzyme expression and localization analysis [Lazali 2016]; root nodule (intra-nodular localization of fructose-1,6-bisphosphatase) [Lazali 2016]; root nodule (under P-deficiency, higher transcript fluorescence is found in the inner cortex as compared to the infected zone of recombinant inbred line RIL115. The specific activity of fructose-1,6-bisphosphatase (FBPase) significantly increases in both RILs (recombinant inbred lines RILs 115 (P-efficient) and 147 (P-inefficient)), but to a more significant extent in RIL115 as compared to RIL147. The increased FBPase activity in nodules of RIL115 positively correlates with higher use efficiency of both the rhizobial symbiosis (23%) and P for symbiotic nitrogen fixation (14% calculated as the ratio of N2 fixed per nodule total P content)) [Lazali 2016]
Names used in Phaseolus vulgaris: FBPase [Lazali 2016]; fructose-1,6-bisphosphatase [Lazali 2016]

Protein in Peltigera rufescens: studied in [Brown 1986]
Natural substrates and products in Peltigera rufescens: D-fructose 1,6-diphosphate + H2O -> ? (enzyme is involved in photosynthetic process) [Brown 1986]
Substrates and products in Peltigera rufescens: D-fructose 1,6-diphosphate + H2O -> D-fructose 6-phosphate + phosphate [Brown 1986]
Metals and ions in Peltigera rufescens: Mg2+ (sigmoidal response to) [Brown 1986]
Activators (+) in Peltigera rufescens: dithiothreitol (activates) [Brown 1986]
Inhibitors (-) in Peltigera rufescens: AMP [Brown 1986]
Specific activity in Peltigera rufescens: 1.91 µmol/min/mg [Brown 1986]
pH optimum in Peltigera rufescens: 9 [Brown 1986]
pH range in Peltigera rufescens: no activity below pH 7.5 [Brown 1986]

Protein in Bacillus licheniformis: A5 [Opheim 1982]
Natural substrates and products in Bacillus licheniformis: D-fructose 1,6-diphosphate + H2O -> ? (key regulatory enzyme in the control of the Emden-Meyerhof pathway) [Opheim 1982]
Substrates and products in Bacillus licheniformis: D-fructose 1,6-diphosphate + H2O -> D-fructose 6-phosphate + phosphate [Opheim 1982]
Inhibitors (-) in Bacillus licheniformis: AMP [Opheim 1982]
Specific activity in Bacillus licheniformis: 100 µmol/min/mg [Opheim 1982]
Molecular weight in Bacillus licheniformis: 500000 Da (gel filtration, density gradient centrifugation) [Opheim 1982]
pH optimum in Bacillus licheniformis: 8-8.5 [Opheim 1982]
Stability in Bacillus licheniformis: loss of activity at protein concentrations less than 15 mg/ml [Opheim 1982]; Mn2+ stabilizes [Opheim 1982]

Protein in Dactylis glomerata: studied in [Nadas 2008]
Substrates and products in Dactylis glomerata: D-fructose 1,6-bisphosphate + H2O -> D-fructose 6-phosphate + phosphate [Nadas 2008]
Metals and ions in Dactylis glomerata: Mg2+ [Nadas 2008]
Inhibitors (-) in Dactylis glomerata: cytosolic Fru-1,6-P2ase is inhibited by the effects of 15 months of elevated CO2 concentration. 37.2% decrease of activity [Nadas 2008]
Localisation in Dactylis glomerata: cytosol [Nadas 2008]
Source tissue in Dactylis glomerata: leaf [Nadas 2008]
pH optimum in Dactylis glomerata: 7.5 (assay at) [Nadas 2008]
Names used in Dactylis glomerata: Fru-1,6-P2ase [Nadas 2008]; fructose 1,6-bisphosphatase [Nadas 2008]

Protein in Festuca rupicola: studied in [Nadas 2008]
Substrates and products in Festuca rupicola: D-fructose 1,6-bisphosphate + H2O -> D-fructose 6-phosphate + phosphate [Nadas 2008]
Metals and ions in Festuca rupicola: Mg2+ [Nadas 2008]
Inhibitors (-) in Festuca rupicola: cytosolic Fru-1,6-P2ase is inhibited by the effects of 15 months of elevated CO2 concentration. 13.3% decrease of activity [Nadas 2008]
Localisation in Festuca rupicola: cytosol [Nadas 2008]
Source tissue in Festuca rupicola: leaf [Nadas 2008]
pH optimum in Festuca rupicola: 7.5 (assay at) [Nadas 2008]
Names used in Festuca rupicola: Fru-1,6-P2ase [Nadas 2008]; fructose 1,6-bisphosphatase [Nadas 2008]

Protein in Filipendula vulgaris: studied in [Nadas 2008]
Substrates and products in Filipendula vulgaris: D-fructose 1,6-bisphosphate + H2O -> D-fructose 6-phosphate + phosphate [Nadas 2008]
Metals and ions in Filipendula vulgaris: Mg2+ [Nadas 2008]
Inhibitors (-) in Filipendula vulgaris: cytosolic Fru-1,6-P2ase is inhibited by the effects of 15 months of elevated CO2 concentration. 56.7% decrease of activity [Nadas 2008]
Localisation in Filipendula vulgaris: cytosol [Nadas 2008]
Source tissue in Filipendula vulgaris: leaf [Nadas 2008]
pH optimum in Filipendula vulgaris: 7.5 (assay at) [Nadas 2008]
Names used in Filipendula vulgaris: Fru-1,6-P2ase [Nadas 2008]; fructose 1,6-bisphosphatase [Nadas 2008]

Protein in Salvia nemorosa: studied in [Nadas 2008]
Substrates and products in Salvia nemorosa: D-fructose 1,6-bisphosphate + H2O -> D-fructose 6-phosphate + phosphate [Nadas 2008]
Metals and ions in Salvia nemorosa: Mg2+ [Nadas 2008]
Inhibitors (-) in Salvia nemorosa: cytosolic Fru-1,6-P2ase is inhibited by the effects of 15 months of elevated CO2 concentration. 30.8% decrease of activity [Nadas 2008]
Localisation in Salvia nemorosa: cytosol [Nadas 2008]
Source tissue in Salvia nemorosa: leaf [Nadas 2008]
pH optimum in Salvia nemorosa: 7.5 (assay at) [Nadas 2008]
Names used in Salvia nemorosa: Fru-1,6-P2ase [Nadas 2008]; fructose 1,6-bisphosphatase [Nadas 2008]

Protein in Neisseria meningitidis: studied in [Dai 2009]
Substrates and products in Neisseria meningitidis: beta-D-glucose 1,6-bisphosphate + H2O -> D-glucose 6-phosphate + phosphate [Dai 2009]
Metals and ions in Neisseria meningitidis: Mg2+ (required) [Dai 2009]
KM in Neisseria meningitidis: 0.0026 mM for beta-D-glucose 1,6-bisphosphate (wild type enzyme, in 50 mM K+HEPES pH 7.0 at 25°C) [Dai 2009]
kcat in Neisseria meningitidis: 20 s-1 for beta-D-glucose 1,6-bisphosphate (wild type enzyme, in 50 mM K+HEPES pH 7.0 at 25°C) [Dai 2009]
kcat/KM in Neisseria meningitidis: 8000 mM-1 s-1 for beta-D-glucose 1,6-bisphosphate (wild type enzyme, in 50 mM K+HEPES pH 7.0 at 25°C) [Dai 2009]
Variants in Neisseria meningitidis: D10A (inactive) [Dai 2009]; D10E (inactive) [Dai 2009]
Names used in Neisseria meningitidis: beta-PGM [Dai 2009]

Protein in Ignicoccus hospitalis: studied in [Say 2010]
Natural substrates and products in Ignicoccus hospitalis: D-fructose 1,6-bisphosphate + H2O -> D-fructose 6-phosphate + phosphate [Say 2010]; bifunctional fructose 1,6-bisphosphate, FBP, aldolase/phosphatase with both FBP aldolase and FBP phosphatase activity [Say 2010]
Activators (+) in Ignicoccus hospitalis: AMP, ADP or glucose have no effect on enzyme activity [Say 2010]
Inhibitors (-) in Ignicoccus hospitalis: AMP, ADP or glucose have no effect on enzyme activity [Say 2010]
Function in Ignicoccus hospitalis: evolution (virtually all archaeal groups as well as the deeply branching bacterial lineages contain the bifunctional D-fructose 1,6-bisphosphate aldolase/phosphatase with both FBP aldolase and FBP phosphatase activity. This enzyme is missing in most other bacteria and in eukaryota. Phylogenetic analysis, overview) [Say 2010]; physiological function (the enzyme's bifunctionality ensures that heat-labile triosephosphates are quickly removed and trapped in stable D-fructose 6-phosphate, rendering gluconeogenesis unidirectional) [Say 2010]
Thermal stability in Ignicoccus hospitalis: 82 °C (heat-stable, half-life is 20 min) [Say 2010]
Names used in Ignicoccus hospitalis: archaeal FBP aldolase/phosphatase [Say 2010]

Protein in Struthio camelus: studied in [Van Tonder 1991]
Substrates and products in Struthio camelus: D-fructose 1,6-diphosphate + H2O -> D-fructose 6-phosphate + phosphate [Van Tonder 1991]; ribulose 1,5-diphosphate + H2O -> ? [Van Tonder 1991]; sedoheptulose 1,7-bisphosphate + H2O -> sedoheptulose 7-phosphate + phosphate [Van Tonder 1991]
Metals and ions in Struthio camelus: Mg2+ (required) [Van Tonder 1991]
Inhibitors (-) in Struthio camelus: AMP (noncompetitive) [Van Tonder 1991]; fructose 1,6-diphosphate (0.4 mM, 58% loss of maximal activity) [Van Tonder 1991]; fructose 2,6-diphosphate [Van Tonder 1991]

Protein in Galdieria sulphuraria: fbp (Q95AJ2) (red alga) [Reichert 2003]
Natural substrates and products in Galdieria sulphuraria: D-fructose 1,6-bisphosphate + H2O -> D-fructose 6-phosphate + phosphate (enzyme is a part of Calvin cycle) [Reichert 2003]
Substrates and products in Galdieria sulphuraria: D-fructose 1,6-bisphosphate + H2O -> D-fructose 6-phosphate + phosphate [Reichert 2003]
Specific activity in Galdieria sulphuraria: comparison of activities of oxidizied and reduced enzyme [Reichert 2003]
pH optimum in Galdieria sulphuraria: 8.5 (under reducing conditions) [Reichert 2003]
pH range in Galdieria sulphuraria: the pH profile of the oxidized form of enzyme reveals an almost constant activity [Reichert 2003]
Cloning in Galdieria sulphuraria: expression in Escherichia coli, in this sequence of enzyme, the Cys that corresponds to Cys179 in the spinach enzyme is lacking [Reichert 2003]

Protein in Mycobacterium tuberculosis H37Rv: glpX (P9WN21) (product of Rv1099c gene) [Movahedzadeh 2004]; gene glpX [Gutka 2011a]; gene glpX or Rv1099c [Gutka 2011b]; glpX (P9WN21) [Bondoc 2017]
Natural substrates and products in Mycobacterium tuberculosis H37Rv: D-fructose 1,6-bisphosphate + H2O -> D-fructose 6-phosphate + phosphate [Gutka 2011a, Gutka 2011b, Bondoc 2017]
Substrates and products in Mycobacterium tuberculosis H37Rv: D-fructose 1,6-bisphosphate + H2O -> D-fructose 6-phosphate + phosphate [Gu 2006, Movahedzadeh 2004]; substrate binding analysis of wild-type and mutant enzymes by surface plasmon resonance method, substrate affinities, overview [Bondoc 2017]

Protein in Phocidae: studied in [Benkovic 1981]
Substrates and products in Phocidae: D-fructose 1,6-diphosphate + H2O -> D-fructose 6-phosphate + phosphate [Benkovic 1981]
Source tissue in Phocidae: kidney [Benkovic 1981]; liver [Benkovic 1981]
Molecular weight in Phocidae: 145000 Da (liver enzyme) [Benkovic 1981]; 147000 Da (kidney enzyme) [Benkovic 1981]

Protein in Citrus x paradisi: studied in [Van Praag 1997]
Substrates and products in Citrus x paradisi: D-fructose 1,6-diphosphate + H2O -> D-fructose 6-phosphate + phosphate [Van Praag 1997]
Metals and ions in Citrus x paradisi: Mg2+ (Km: 0.25 mM) [Van Praag 1997]
Inhibitors (-) in Citrus x paradisi: citrate (mixed type of inhibition with a change from a hyperbolic velocity curve in absence of citrate to a sigmoidal one in its presence) [Van Praag 1997]
KM in Citrus x paradisi: 0.00054 mM for fructose 1,6-diphosphate [Van Praag 1997]
Source tissue in Citrus x paradisi: fruit [Van Praag 1997]

Protein in Solanum lycopersicum: tomato [Obiadalla-Ali 2004]
Substrates and products in Solanum lycopersicum: D-fructose 1,6-diphosphate + H2O -> D-fructose 6-phosphate + phosphate [Obiadalla-Ali 2004]
Inhibitors (-) in Solanum lycopersicum: repression of chloroplastic enzyme in tomato fruits, using of antisence technique, does not influence metabolite levels as greatly as it does in leaves, probably because any alterations are buffered by the ability of the fruit to import sugars [Obiadalla-Ali 2004]
Localisation in Solanum lycopersicum: chloroplast [Obiadalla-Ali 2004]
Source tissue in Solanum lycopersicum: fruit [Obiadalla-Ali 2004]; leaf [Obiadalla-Ali 2004]

Protein in cyanobacterium: studied in [Ogawa 2015c]
Function in cyanobacterium: physiological function (the enzyme is involved in the Calvin cycle) [Ogawa 2015c]
Cloning in cyanobacterium: expression in Euglena chloroplasts. Enhancement of photosynthetic capacity in Euglena gracilis by expression of cyanobacterial fructose-1,6-/sedoheptulose-1,7-bisphosphatase leads to increases in biomass and wax ester production [Ogawa 2015c]
Application in cyanobacterium: biofuel production (enhancement of photosynthetic capacity in Euglena gracilis by expression of cyanobacterial fructose-1,6-/sedoheptulose-1,7-bisphosphatase leads to increases in biomass and wax ester production. This is the first step toward the utilization of Euglena gracilis as a sustainable source for biofuel production under photoautotrophic cultivation) [Ogawa 2015c]
Names used in cyanobacterium: FBP/SBPase [Ogawa 2015c]; fructose-1,6-/sedoheptulose-1,7-bisphosphatase [Ogawa 2015c]

Protein in Beta vulgaris: studied in [Cazalis 2004]
Localisation in Beta vulgaris: cytosol [Cazalis 2004]
Variants in Beta vulgaris: fusion of C-terminal half of Beta vulgaris with C-terminal half of Pisum sativum enzyme, or insertion of cysteine-rich light regulatory sequence of Pisum sativum enzyme into corresponding site of Beta vulgaris enzyme. Both mutants show a decrease in pH-optimum, decrease in sensitivity to AMP, increase in sensitivity to substrate fructose 1,6-bisphosphate and negligible activation by thioredoxin f [Cazalis 2004]
pH optimum in Beta vulgaris: 8 (chimeric enzyme of C-terminal half of Beta vulgaris with C-terminal half of Pisum sativum, and mutant carrying insertion of cysteine-rich light regulatory sequence of Pisum sativum enzyme into corresponding site of Beta vulgaris enzyme) [Cazalis 2004]; 9 (wild-type enzyme) [Cazalis 2004]

Protein in Schizosaccharomyces pombe: studied in [Rogers 1988]
Substrates and products in Schizosaccharomyces pombe: D-fructose 1,6-diphosphate + H2O -> D-fructose 6-phosphate + phosphate [Rogers 1988]
Subunits in Schizosaccharomyces pombe: x * 38380, calculation from nucleotide sequence [Rogers 1988]
Molecular weight in Schizosaccharomyces pombe: 38380 Da (x * 38380, calculation from nucleotide sequence) [Rogers 1988]

Protein in Arabidopsis thaliana: studied in [Reichert 2003]; reduction of expression level by corresponding Pisum sativum antisense construct [Sahrawy 2004]
Natural substrates and products in Arabidopsis thaliana: role as a key enzyme in CO2 assimilation and also in coordinating carbon and nitrogen metabolism [Sahrawy 2004]
Variants in Arabidopsis thaliana: reduction of expression level by corresponding Pisum sativum antisense construct. Reduction of foliar enzyme activity in transformants T2and T3 generation ranges from 20% to 42% and correlates with lower levels of protein. Antisense plants display different phenotypes with a clear increase in leaf fresh weight, a shift in sucrose-to-starch ratio reaching a maximum of 0.99 [Sahrawy 2004]

Protein in Coreus marginatus / Ilyocoris cimicoides / Lygus pratensis / Notostira elongata: studied in [Dziewulska-Szwajkowska 2005]
Localisation in Coreus marginatus / Ilyocoris cimicoides / Lygus pratensis / Notostira elongata: cytoplasm (low expression, high expression along cell border) [Dziewulska-Szwajkowska 2005]; not in F-actin tropic core mesh, or on stress fibers [Dziewulska-Szwajkowska 2005]
Source tissue in Coreus marginatus / Ilyocoris cimicoides / Lygus pratensis / Notostira elongata: ovary [Dziewulska-Szwajkowska 2005]

Protein in Cyprinus carpio: studied in [Adamowicz 2006]
Localisation in Cyprinus carpio: cytoplasm (associates with alpha-actinin of the Z-line, in striated muscle) [Adamowicz 2006]; nucleus (inside of nucleus, in cardiac and smooth muscle) [Adamowicz 2006]
Source tissue in Cyprinus carpio: muscle (striated muscle, cardiac and smooth muscle) [Adamowicz 2006]

Protein in Euglena gracilis Z: A0A0U5BQA3, FBP (A3QSS7) [Ogawa 2015a]; A0A0U4MTX7 [Ogawa 2015b]
Natural substrates and products in Euglena gracilis Z: D-fructose 1,6-bisphosphate + H2O -> D-fructose 6-phosphate + phosphate [Ogawa 2015a, Ogawa 2015b]
Substrates and products in Euglena gracilis Z: D-fructose 1,6-bisphosphate + H2O -> D-fructose 6-phosphate + phosphate [Ogawa 2015b]

Protein in Penaeus vannamei: A0A0D3QZ08 (i.e. Litopenaeus vannamei) [Cota-Ruiz 2016]
Natural substrates and products in Penaeus vannamei: D-fructose 1,6-bisphosphate + H2O -> D-fructose 6-phosphate + phosphate (gluconeogenic enzyme) [Cota-Ruiz 2016]
Substrates and products in Penaeus vannamei: D-fructose 1,6-bisphosphate + H2O -> D-fructose 6-phosphate + phosphate [Cota-Ruiz 2016]
Expression in Penaeus vannamei: up-regulated (upregulated in hypoxia. Transcripts are 5.3fold upregulated in long-term hypoxic conditions (48 h). Transcription factor HIF-1 is involved in this process since fructose bisphosphatase transcripts are not induced by hypoxia when HIF-1 is silenced) [Cota-Ruiz 2016]

Protein in Bacillus licheniformis A5: A5 [Opheim 1982]
Natural substrates and products in Bacillus licheniformis A5: D-fructose 1,6-diphosphate + H2O -> ? (key regulatory enzyme in the control of the Emden-Meyerhof pathway) [Opheim 1982]
Substrates and products in Bacillus licheniformis A5: D-fructose 1,6-diphosphate + H2O -> D-fructose 6-phosphate + phosphate [Opheim 1982]

Protein in Synechococcus elongatus PCC 7942 = FACHB-805: fbp (Q59943) [Tamoi 2006]
Natural substrates and products in Synechococcus elongatus PCC 7942 = FACHB-805: D-fructose 1,6-bisphosphate + H2O -> D-fructose 6-phosphate + phosphate (FBPase contributes to the partitioning of the fixed carbon for ribulose-1,5-bisphosphate regeneration or starch synthesis) [Tamoi 2006]
Cloning in Synechococcus elongatus PCC 7942 = FACHB-805: fbp-II gene from Synechococcus PCC7942 is introduced into Nicotiana tabacum cv. xanthi nuclear DNA using a fusion construct with the tomato rbcS promoter and transit peptide. The FBPase-II protein is localized in the chloroplasts of six. Protein levels of FBPase-II in the transgenic plants are decreased to 40% under dark conditions compared with those under light conditions [Tamoi 2006]

Protein in Sulfurisphaera tokodaii 7: studied in [Nishimasu 2004]; fbp (F9VMT6) [Fushinobu 2011]
Substrates and products in Sulfurisphaera tokodaii 7: D-fructose 1,6-bisphosphate + H2O <=> D-fructose 6-phosphate + phosphate (the bifunctional enzyme also shows activity of EC 4.1.2.13. The crystal structures of the enzyme in the two forms reveals that it achieves its bifunctionality by transforming its active-site architecture, through the toggle switch-like motions of the three mobile loop regions) [Fushinobu 2011]

Protein in Sparus aurata: FBPase (Q8AYI5) (fragment) [Gomez-Milan 2007]
KM in Sparus aurata: the Km of FBPase reaches its highest significant value in January. In March, May and June, the Km-value remains constant, and lower than January. In October the value increases again significantly with regard to the previous months, although it does not reach the peak attained in January. The lowest significant value is reached in Novemer [Gomez-Milan 2007]
Source tissue in Sparus aurata: liver (annual change in FBPase activity) [Gomez-Milan 2007]

Protein in Pyrobaculum neutrophilum DSM 2338: fbp (B1YAL1) (i.e. Thermoproteus neutrophilus) [Du 2011]
Natural substrates and products in Pyrobaculum neutrophilum DSM 2338: D-fructose 1,6-bisphosphate + H2O -> D-fructose 6-phosphate + phosphate (the bifunctional, thermostable enzyme (EC 4.1.2.13/EC 3.1.3.11) catalyses two subsequent steps in gluconeogenesis in most archaea and in deeply branching bacterial lineages) [Du 2011]
Substrates and products in Pyrobaculum neutrophilum DSM 2338: D-fructose 1,6-bisphosphate + H2O -> D-fructose 6-phosphate + phosphate (the bifunctional, thermostable enzyme (EC 4.1.2.13/EC 3.1.3.11) catalyses two subsequent steps in gluconeogenesis. It catalyses a multi-step reaction by remodelling its active site according to the respective catalytic requirements) [Du 2011]

Protein in Bacillus methanolicus ATCC 53907: I3DTM3, glpXP (Q6TV42) (I3DTM3: chromosome-encoded isoform; i.e. MGA3; glpXP (Q6TV42): plasmid-encoded isoform) [Stolzenberger 2013]
Substrates and products in Bacillus methanolicus ATCC 53907: D-fructose 1,6-bisphosphate + H2O -> D-fructose 6-phosphate + phosphate [Stolzenberger 2013]; the chromosome-encoded isoform is the major fructose 1,6-bisphosphatase of Bacillus methanolicus [Stolzenberger 2013]

Protein in Mycobacterium tuberculosis ATCC 25618: glpX (P9WN21) [Wolf 2018, Bondoc 2017]
Natural substrates and products in Mycobacterium tuberculosis ATCC 25618: D-fructose 1,6-bisphosphate + H2O -> D-fructose 6-phosphate + phosphate [Wolf 2018, Bondoc 2017]
Substrates and products in Mycobacterium tuberculosis ATCC 25618: substrate binding analysis of wild-type and mutant enzymes by surface plasmon resonance method, substrate affinities, overview [Bondoc 2017]

Protein in Synechococcus elongatus: Synpcc7942_0505 (Q31QY2) (bifunctional D-fructose 1,6-bisphosphatase class 2/sedoheptulose 1,7-bisphosphatase, EC 3.1.3.11 and EC 3.1.3.37, respectively) [Ogawa 2015c]
Function in Synechococcus elongatus: physiological function (expression of enzyme in Euglena gracilis cells to enhance its photosynthetic activity. The cell volume of the transgenic cell line is significantly larger than that of wild-type cells under normal growth conditions and the photosynthetic activity is significantly higher than that of wild type under high light and high CO2, resulting in enhanced biomass production. The accumulation of paramylon is increased. Transgenic cell lines grown under high light and high CO2 and placed on anaerobiosis show approximately 13- to 100fold higher productivity of wax esters than in wild-type cells) [Ogawa 2015c]
Localisation in Synechococcus elongatus: recombinant enzyme was successfully expressed within Euglena gracilis chloroplasts [Ogawa 2015c]

References:
[Rogers 1988] Rogers, D.T.; Hiller, E.; Mitsock, L.; Orr, E. Characterization of the gene for fructose-1,6-bisphosphatase from Saccharomyces cerevisiae and Schizosaccharomyces pombe. Sequence, protein homology, and expression during growth on glucose (1988), J. Biol. Chem., 263, 6051-6057.
[Brown 1986] Brown, D.; Kershaw, K.A. Isolation and characterization of two enzymes capable of hydrolyzing fructose-1,6-bisphosphate from the lichen Peltigera rufescens (1986), Plant Physiol., 82, 462-467.
[Opheim 1982] Opheim, D.J.; Bernlohr, R.W. Fructose-1,6-bisphosphatase from Bacillus licheniformis (1982), Methods Enzymol., 90, 384-391.
[Benkovic 1981] Benkovic, S.J.; deMaine, M.M. Mechanism of action of fructose 1,6-bisphosphatase (1981), Adv. Enzymol. Relat. Areas Mol. Biol., 53, 45-82.
[Van Praag 1997] Van Praag, E. Kinetic properties of cytosolic fructose 1,6-bisphosphatase from grapefruit. Effect of citrate (1997), Biochem. Mol. Biol. Int., 43, 625-631.
[Van Tonder 1991] Van Tonder, A.; Naude, R.J.; Oelofsen, W. Ostrich fructose-1,6-bisphosphatase: kinetic characterization of the liver isoenzyme (1991), Int. J. Biochem., 23, 991-995.
[Reichert 2003] Reichert, A.; Dennes, A.; Vetter, S.; Scheibe, R. Chloroplast fructose 1,6-bisphosphatase with changed redox modulation: comparison of the Galdieria enzyme with cysteine mutants from spinach (2003), Biochim. Biophys. Acta, 1645, 212-217.
[Obiadalla-Ali 2004] Obiadalla-Ali, H.; Fernie, A.R.; Lytovchenko, A.; Kossmann, J.; Lloyd, J.R. Inhibition of chloroplastic fructose 1,6-bisphosphatase in tomato fruits leads to decreased fruit size, but only small changes in carbohydrate metabolism (2004), Planta, 219, 533-540.
[Gu 2006] Gu, X.; Chen, M.; Shen, H.; Jiang, X.; Huang, Y.; Wang, H. Rv2131c gene product: an unconventional enzyme that is both inositol monophosphatase and fructose-1,6-bisphosphatase (2006), Biochem. Biophys. Res. Commun., 339, 897-904.
[Dziewulska-Szwajkowska 2005] Dziewulska-Szwajkowska, D.; Ogorzalek, A. F-actin, beta-tubulin, aldolase, and fructose-1,6-bisphosphatase in heteropteran ovarioles--I. Immunocytochemical investigations of whole-mounted ovarioles (2005), Cell Tissue Res., 321, 311-321.
[Adamowicz 2006] Adamowicz, A.; Gizak, A.; Dzugaj, A. Subcellular localization of muscle FBPase in carp (Cyprinus carpio) tissues (2006), Comp. Biochem. Physiol. B, 144, 223-228.
[Sahrawy 2004] Sahrawy, M.; Avila, C.; Chueca, A.; Canovas, F.M.; Lopez-Gorge, J. Increased sucrose level and altered nitrogen metabolism in Arabidopsis thaliana transgenic plants expressing antisense chloroplastic fructose-1,6-bisphosphatase (2004), J. Exp. Bot., 55, 2495-2503.
[Cazalis 2004] Cazalis, R.; Chueca, A.; Sahrawy, M.; Lopez-Gorge, J. Construction of chimeric cytosolic fructose-1,6-bisphosphatases by insertion of a chloroplastic redox regulatory cluster (2004), J. Physiol. Biochem., 60, 7-22.
[Movahedzadeh 2004] Movahedzadeh, F.; Rison, S.C.; Wheeler, P.R.; Kendall, S.L.; Larson, T.J.; Stoker, N.G. The Mycobacterium tuberculosis Rv1099c gene encodes a GlpX-like class II fructose 1,6-bisphosphatase (2004), Microbiology, 150, 3499-3505.
[Tamoi 2006] Tamoi, M.; Nagaoka, M.; Miyagawa, Y.; Shigeoka, S. Contribution of fructose-1,6-bisphosphatase and sedoheptulose-1,7-bisphosphatase to the photosynthetic rate and carbon flow in the calvin cycle in transgenic plants (2006), Plant Cell Physiol., 47, 380-390.
[Nishimasu 2004] Nishimasu, H.; Fushinobu, S.; Shoun, H.; Wakagi, T. The first crystal structure of the novel class of fructose-1,6-bisphosphatase present in thermophilic archaea (2004), Structure, 12, 949-959.
[Gomez-Milan 2007] Gomez-Milan, E.; Cardenete, G.; Sanchez-Muros, M.J. Annual variations in the specific activity of fructose 1,6-bisphosphatase, alanine aminotransferase and pyruvate kinase in the Sparus aurata liver (2007), Comp. Biochem. Physiol. B, 147B, 49-55.
[Nadas 2008] Nadas, E.; Balogh, A.; Kiss, F.; Szente, K.; Nagy, Z.; Martinez-Carrasco, R.; Tuba, Z. Role of fructose-1,6-bisphosphatase, fructose phosphotransferase, and phosphofructokinase in saccharide metabolism of four C3 grassland species under elevated CO2 (2008), Photosynthetica, 46, 255-261.
[Dai 2009] Dai, J.; Finci, L.; Zhang, C.; Lahiri, S.; Zhang, G.; Peisach, E.; Allen, K.N.; Dunaway-Mariano, D. Analysis of the structural determinants underlying discrimination between substrate and solvent in beta-phosphoglucomutase catalysis (2009), Biochemistry, 48, 1984-1995.
[Say 2010] Say, R.F.; Fuchs, G. Fructose 1,6-bisphosphate aldolase/phosphatase may be an ancestral gluconeogenic enzyme (2010), Nature, 464, 1077-1081.
[Gutka 2011a] Gutka, H.J.; Franzblau, S.G.; Movahedzadeh, F.; Abad-Zapatero, C. Crystallization and preliminary X-ray characterization of the glpX-encoded class II fructose-1,6-bisphosphatase from Mycobacterium tuberculosis (2011), Acta Crystallogr. Sect. F, 67, 710-713.
[Gutka 2011b] Gutka, H.J.; Rukseree, K.; Wheeler, P.R.; Franzblau, S.G.; Movahedzadeh, F. glpX gene of Mycobacterium tuberculosis: heterologous expression, purification, and enzymatic characterization of the encoded fructose 1,6-bisphosphatase II (2011), Appl. Biochem. Biotechnol., 164, 1376-1389.
[Fushinobu 2011] Fushinobu, S.; Nishimasu, H.; Hattori, D.; Song, H.J.; Wakagi, T. Structural basis for the bifunctionality of fructose-1,6-bisphosphate aldolase/phosphatase (2011), Nature, 478, 538-541.
[Du 2011] Du, J.; Say, R.F.; Lü, W.; Fuchs, G.; Einsle, O. Active-site remodelling in the bifunctional fructose-1,6-bisphosphate aldolase/phosphatase (2011), Nature, 478, 534-537.
[Stolzenberger 2013] Stolzenberger, J.; Lindner, S.N.; Persicke, M.; Brautaset, T.; Wendisch, V.F. Characterization of fructose 1,6-bisphosphatase and sedoheptulose 1,7-bisphosphatase from the facultative ribulose monophosphate cycle methylotroph Bacillus methanolicus (2013), J. Bacteriol., 195, 5112-5122.
[Wolf 2018] Wolf, N.; Gutka, H.; Movahedzadeh, F.; Abad-Zapatero, C. Structures of the mycobacterium tuberculosis glpx protein (Class II fructose-1,6-bisphosphatase) Implications for the active oligomeric state, catalytic mechanism and citrate inhibition (2018), Acta Crystallogr. Sect. D, 74, 321-331 .
[Ogawa 2015a] Ogawa, T.; Kimura, A.; Sakuyama, H.; Tamoi, M.; Ishikawa, T.; Shigeoka, S. Characterization and physiological role of two types of chloroplastic fructose-1,6-bisphosphatases in Euglena gracilis (2015), Arch. Biochem. Biophys., 575, 61-68 .
[Ogawa 2015b] Ogawa, T.; Kimura, A.; Sakuyama, H.; Tamoi, M.; Ishikawa, T.; Shigeoka, S. Identification and characterization of cytosolic fructose-1,6-bisphosphatase in Euglena gracilis (2015), Biosci. Biotechnol. Biochem., 79, 1957-1964 .
[Ogawa 2015c] Ogawa, T.; Tamoi, M.; Kimura, A.; Mine, A.; Sakuyama, H.; Yoshida, E.; Maruta, T.; Suzuki, K.; Ishikawa, T.; Shigeoka, S. Enhancement of photosynthetic capacity in Euglena gracilis by expression of cyanobacterial fructose-1,6-/sedoheptulose-1,7-bisphosphatase leads to increases in biomass and wax ester production (2015), Biotechnol. Biofuels, 8, 80 .
[Bondoc 2017] Bondoc, J.; Wolf, N.; Ndichuck, M.; Abad-Zapatero, C.; Movahedzadeh, F. Mutagenesis of threonine to serine in the active site of Mycobacterium tuberculosis fructose-1,6-bisphosphatase (Class II) retains partial enzyme activity (2017), Biotechnol. Rep., 15, 48-54 .
[Lazali 2016] Lazali, M.; Bargaz, A.; Brahimi, S.; Amenc, L.; Abadie, J.; Drevon, J.J. Expression of a phosphate-starvation inducible fructose-1,6-bisphosphatase gene in common bean nodules correlates with phosphorus use efficiency (2016), J. Plant Physiol., 205, 48-56 .
[Cota-Ruiz 2016] Cota-Ruiz, K.; Leyva-Carrillo, L.; Peregrino-Uriarte, A.B.; Valenzuela-Soto, E.M.; Gollas-Galvan, T.; Gomez-Jimenez, S.; Hernandez, J.; Yepiz-Plascencia, G. Role of HIF-1 on phosphofructokinase and fructose 1,6-bisphosphatase expression during hypoxia in the white shrimp Litopenaeus vannamei (2016), Comp. Biochem. Physiol. A, 198, 1-7 .